SynGO synapse annotation of Rpl28
GO-CAM causal activity model. Organism: Mus musculus.
Rationale: 18/5/2018 Pim rule: NAS_CPLX_1 rationale: Ribosomes are present in the axonal compartment (Fig.1, RL22 used as marker protein using the RiboTag mouse line; electron and fluorescence microscopy) and protein translation is shown to occur in this compartment (PMID:27321671). RL28 is a generally accepted constituent of the ribosome. No functions of RL28 are known independent from the ribosomal complex. Inference to term "translation (GO:0006412)" occurs_in "presynapse (GO:0098793)" is trivial. C_ref CC: SynGO ID #1681 ("presynaptic ribosome") P_inf CC: SynGO ID #3164 P_inf CC additional: - Bayes et al.(2012), PMID:23071613, TableS1, prep:psd - Distler et al.(2014), PMID:25211037, Table S1, prep:synapse Complex membership: RL28 protein is a fixed member of the 60S ribosomal subunit complex. - Shown in crystal structure (PMID:25901680, see Fig.1, name: eL28) - GO annotations to "structural constituent of ribosome (GO:0003735)" (ISO and IEA). Experimental description: "In-depth protein profiling of the postsynaptic density from mouse hippocampus using data-independent acquisition proteomics."
Gene products: Rpl28

Annotated activities:
1. activity of Rpl28 [author statement without traceable support: PMID 25211037]
   part of: translation at presynapse [PMID 25211037]